MIR520C (Homo sapiens): relations recorded in Comparative Toxicogenomics Database

MIR520C is affected by 17beta-estradiol [PMID 22113133].